EC 1.1.1.37: (S)-malate dehydrogenase (NAD+, oxaloacetate-forming) (BRENDA) (part 4 of 11)
Reaction: (S)-malate + NAD+ = oxaloacetate + NADH + H+

Kim, S.Y.; Hwang, K.Y.; Kim, S.H.; Sung, H.C.; Han, Y.S.; Cho, Y. Structural basis for cold adaptation. Sequence, biochemical properties, and crystal structure of malate dehydrogenase from a psychrophile Aquaspirillium arcticum (1999), J. Biol. Chem., 274, 11761-11767.
Organisms: Aquaspirillum arcticum, Escherichia coli, Thermus thermophilus, Sus scrofa
Protein: mdh (Q9ZF99) [Aquaspirillum arcticum]; pig [Sus scrofa]
Natural substrates and products: malate + NAD+ <=> oxaloacetate + NADH + H+ [Thermus thermophilus, Escherichia coli, Sus scrofa]
Substrates and products: (S)-malate + NAD+ <=> oxaloacetate + NADH + H+ [Thermus thermophilus, Escherichia coli, Sus scrofa]; oxaloacetate + NADH <=> L-malate + NAD+ [Thermus thermophilus, Escherichia coli, Sus scrofa]
KM: 0.014 mM for oxaloacetate (37°C) [Thermus thermophilus]; 0.023 mM for oxaloacetate (4°C) [Escherichia coli]; 0.026 mM for oxaloacetate (10°C) [Escherichia coli]; 0.056 mM for oxaloacetate (37°C) [Escherichia coli]
Source tissue: heart [Sus scrofa]
Subunits: dimer [Thermus thermophilus, Sus scrofa]
Thermal stability: 55 °C (retains full activity for more than 2 h) [Thermus thermophilus]; 90 °C (fully active for 1 h) [Thermus thermophilus]

Chapman, A.D.M.; Cortes, A.; Dafforn, T.R.; Clarke, A.R.; Brady, R.L. Structural basis of substrate specificity in malate dehydrogenases: Crystal structure of a ternary complex of porcine cytoplasmic malate dehydrogenase, alpha-ketomalonate and tetrahydoNAD (1999), J. Mol. Biol., 285, 703-712.
Organisms: Escherichia coli, Thermus thermophilus, Sus scrofa
Protein: pig [Sus scrofa]
Natural substrates and products: malate + NAD+ <=> oxaloacetate + NADH + H+ [Thermus thermophilus, Escherichia coli, Sus scrofa]
Substrates and products: (S)-malate + NAD+ <=> oxaloacetate + NADH + H+ [Thermus thermophilus, Escherichia coli, Sus scrofa]; 1,4,5,6-tetrahydronicotinamide + L-malate -> ? [Sus scrofa]; alpha-keto-malonate + NADH -> ? + NAD+ [Sus scrofa]; L-lactate + NAD+ -> ? + NADH (cMDH less catalytically efficient than against its natural substrate malate) [Sus scrofa]; oxaloacetate + NADH <=> L-malate + NAD+ [Thermus thermophilus, Escherichia coli, Sus scrofa]; pyruvate + NAD+ -> ? + NADH (cMDH less catalytically efficient than against its natural substrate malate) [Sus scrofa]
Localisation: cytoplasm [Sus scrofa]; cytosol [Thermus thermophilus, Sus scrofa]
Source tissue: heart [Sus scrofa]
Crystal structure: recombinant porcine cMDH [Sus scrofa]
Cloning: cMDH cloned and overexpressed in Escherichia coli [Sus scrofa]

Madern, D.; Ebel, C.; Mevarech, M.; Richard, S.B.; Pfister, C.; Zaccai, G. Insights into the molecular relationships between malate and lactate dehydrogenases: Structural and biochemical properties of monomeric and dimeric intermediates of a mutant of tetrameric L-[LDH-like] malate dehydrogenase from the halophilic archaeon Haloarcula marismortui (2000), Biochemistry, 39, 1001-1010.
Organisms: Haloarcula marismortui, Sus scrofa
Protein: pig [Sus scrofa]
Natural substrates and products: malate + NAD+ <=> oxaloacetate + NADH + H+ [Haloarcula marismortui, Sus scrofa]
Substrates and products: (S)-malate + NAD+ <=> oxaloacetate + NADH + H+ [Haloarcula marismortui, Sus scrofa]; oxaloacetate + NADH <=> L-malate + NAD+ [Haloarcula marismortui, Sus scrofa]
Localisation: cytoplasm [Sus scrofa]
Subunits: dimer [Sus scrofa]; tetramer [Haloarcula marismortui]
Molecular weight: 132000 Da [Haloarcula marismortui]
pH stability: 8 (Hm MalDH dissociates into dimers at 2 M NaCl, the dimer is as active as the wild type tetramer at pH 8, but loses its activity at pH 7) [Haloarcula marismortui]
Cloning: gene encoding the halophilic MalDH cloned into M13mp18 phage [Haloarcula marismortui]
Names used: MalDH [Haloarcula marismortui]

Cuevas, I.C.; Podesta, F.E. Purification and physical and kinetic characterization of an NAD+-dependent malate dehydrogenase from leaves of pineapple (Ananas comosus) (2000), Physiol. Plant., 108, 240-248.
Organisms: Ananas comosus, Arabidopsis thaliana, Bryophyllum calycinum, Echinococcus granulosus, Mesembryanthemum crystallinum, Citrullus lanatus, Opuntia ficus-indica, Zea mays
Protein: pineapple, cv. Havaiano [Ananas comosus]; watermelon [Citrullus lanatus]; cactus [Opuntia ficus-indica]; corn [Zea mays]
Natural substrates and products: malate + NAD+ <=> oxaloacetate + NADH + H+ [Zea mays, Arabidopsis thaliana, Echinococcus granulosus, Mesembryanthemum crystallinum, Ananas comosus, Citrullus lanatus, Opuntia ficus-indica, Bryophyllum calycinum]
Substrates and products: (S)-malate + NAD+ <=> oxaloacetate + NADH + H+ [Zea mays, Arabidopsis thaliana, Echinococcus granulosus, Mesembryanthemum crystallinum, Ananas comosus, Citrullus lanatus, Opuntia ficus-indica, Bryophyllum calycinum]; oxaloacetate + NADH <=> L-malate + NAD+ [Zea mays, Arabidopsis thaliana, Echinococcus granulosus, Mesembryanthemum crystallinum, Ananas comosus, Citrullus lanatus, Opuntia ficus-indica, Bryophyllum calycinum]
Cofactors: NAD+ (no detectable activity with NADP+) [Ananas comosus]
KM: 0.0152 mM for NADH (pH 7.5) [Ananas comosus]; 0.041 mM for NADH (pH 6.8) [Ananas comosus]; 0.0643 mM for oxaloacetate (pH 6.8) [Ananas comosus]; 0.22 mM for NAD+ (pH 7.5) [Ananas comosus]; 0.28 mM for NAD+ (pH 6.8) [Ananas comosus]; 0.287 mM for oxaloacetate (pH 7.5) [Ananas comosus]; 0.46 mM for L-malate (pH 7.5) [Ananas comosus]; 2.1 mM for L-malate (pH 6.8) [Ananas comosus]
Specific activity: 1494 µmol/min/mg (cytoplasmic isoenzyme) [Ananas comosus]; 2000-2500 µmol/min/mg (mitochondrial isoenzyme) [Ananas comosus]
Localisation: chloroplast [Zea mays, Arabidopsis thaliana]; cytoplasm [Echinococcus granulosus]; cytosol [Arabidopsis thaliana, Echinococcus granulosus, Mesembryanthemum crystallinum, Ananas comosus, Bryophyllum calycinum]; glyoxysome [Ananas comosus, Citrullus lanatus]; mitochondrion [Arabidopsis thaliana, Ananas comosus, Citrullus lanatus, Bryophyllum calycinum]; peroxisome [Ananas comosus, Bryophyllum calycinum]; plastid [Arabidopsis thaliana, Opuntia ficus-indica]
Source tissue: cotyledon [Citrullus lanatus]; leaf [Arabidopsis thaliana, Ananas comosus]; plant [Ananas comosus]
Subunits: dimer (2 * 39500, pH 7.0, SDS-PAGE) [Ananas comosus]; tetramer (4 * 39500, pH 8.0, SDS-PAGE) [Ananas comosus]
Molecular weight: 39500 Da (2 * 39500, pH 7.0, SDS-PAGE) [Ananas comosus]; 39500 Da (4 * 39500, pH 8.0, SDS-PAGE) [Ananas comosus]; 160000 Da (native PAGE) [Ananas comosus]
pH optimum: 6.6-7 (oxaloacetate reduction) [Ananas comosus]; 6.8-7 [Ananas comosus]
Thermal stability: 80 °C (activity increases up to) [Ananas comosus]
Storage: -20°C, activity tends to decay rapidly after purification [Ananas comosus]; -80°C, remains active for several weeks [Ananas comosus]

Madern, D.; Zaccai, G. Molecular adaptation: the malate dehydrogenase from the extreme halophilic bacterium Salinibacter ruber behaves like a non-halophilic protein (2004), Biochimie, 86, 295-303.
Organisms: Haloarcula marismortui, Salinibacter ruber
Protein: DSM 13855 [Salinibacter ruber]
Substrates and products: oxaloacetate + NADH -> L-malate + NAD+ [Haloarcula marismortui, Salinibacter ruber]
Cofactors: NADH [Haloarcula marismortui, Salinibacter ruber]
KM: the enzyme displays a strong KCl-concentration dependent variation in KM-value for oxaloacetate, but not for NADH [Haloarcula marismortui, Salinibacter ruber]; 0.024 mM for NADH (60°C, pH 8.0) [Haloarcula marismortui]; 0.028 mM for NADH (60°C, pH 8.0) [Salinibacter ruber]
Molecular weight: 33000 Da (mass spectrometry) [Haloarcula marismortui, Salinibacter ruber]
pH optimum: 7.5 [Salinibacter ruber]; 7.6 [Haloarcula marismortui]
Temperature optimum: 60 °C [Haloarcula marismortui, Salinibacter ruber]
Stability: completely stable in absence of salt [Haloarcula marismortui, Salinibacter ruber]
Names used: HmMalDH [Haloarcula marismortui]; SrMalDH [Salinibacter ruber]

Ding, Y.; Ma, Q.H. Characterization of a cytosolic malate dehydrogenase cDNA which encodes an isozyme toward oxaloacetate reduction in wheat (2004), Biochimie, 86, 509-518.
Organisms: Triticum aestivum
Protein: LOC123121388 (A3KLL4) (L. cv. H4564)
Substrates and products: (S)-malate + NAD+ <=> oxaloacetate + NADH + H+; malate + NAD+ -> oxaloacetate + NADH + H+
Cofactors: no detectable activity with NADPH and NADP+; NAD+; NADH
KM: 0.39 mM for NADH (pH 7.5); 0.69 mM for NAD+ (pH 7.5); 3.23 mM for oxaloacetate (pH 7.5); 3.53 mM for malate (pH 7.5)
kcat: 4729 s-1 for malate (pH 7.5); 121600 s-1 for oxaloacetate (pH 7.5)
Localisation: cytosol
Source tissue: leaf; root; stem
Cloning: expression in Escherichia coli
Purification: recombinant enzyme
Names used: TaMDH

Eprintsev, A.T.; Falaleeva, M.I.; Stepanova, I.Y.; Parfenova, N.V.; Zuzu, M. Isolation, purification, and properties of malate dehydrogenase from sulfur bacterium Beggiatoa leptomitiformis (2003), Biol. Bull., 30, 243-247.
Organisms: Beggiatoa leptomitoformis, Beggiatoa leptomitoformis D-402
Natural substrates and products: the enzyme is involved in the tricarboxylic acid cycle supplying organic acids as the main source of carbon but not energy [Beggiatoa leptomitoformis, Beggiatoa leptomitoformis D-402]
Substrates and products: (S)-malate + NAD+ <=> oxaloacetate + NADH + H+ [Beggiatoa leptomitoformis, Beggiatoa leptomitoformis D-402]
Cofactors: NAD+ [Beggiatoa leptomitoformis]; NADH [Beggiatoa leptomitoformis]
Metals and ions: Ba2+ (activation constant: 4.1 mM) [Beggiatoa leptomitoformis]; Ca2+ (activation constant: 3.3 mM) [Beggiatoa leptomitoformis]; Mg2+ (activation constant: 2.5 mM) [Beggiatoa leptomitoformis]
Inhibitors (-): L-malate (inhibition constant: 3.65 mM) [Beggiatoa leptomitoformis]; Zn2+ (inhibition constant 1.7 mM) [Beggiatoa leptomitoformis]
Ki: 1.7 mM for Zn2+ [Beggiatoa leptomitoformis]; 3.65 mM for L-malate [Beggiatoa leptomitoformis]
KM: 0.017 mM for NADH (25°C) [Beggiatoa leptomitoformis]; 0.02 mM for oxaloacetate (25°C) [Beggiatoa leptomitoformis]; 0.53 mM for NAD+ (25°C) [Beggiatoa leptomitoformis]; 0.67 mM for L-malate (25°C) [Beggiatoa leptomitoformis]
Specific activity: 20.43 µmol/min/mg [Beggiatoa leptomitoformis]
Subunits: tetramer (4 * 40000, SDS-PAGE) [Beggiatoa leptomitoformis]
Molecular weight: 40000 Da (4 * 40000, SDS-PAGE) [Beggiatoa leptomitoformis]; 172000 Da (gel filtration) [Beggiatoa leptomitoformis]
pH optimum: 8.8 (reduction of oxaloacetate) [Beggiatoa leptomitoformis]; 10.2 (oxidation of L-malate) [Beggiatoa leptomitoformis]
Temperature optimum: 50 °C (oxidation of L-malate) [Beggiatoa leptomitoformis]; 55 °C (reduction of oxaloacetate) [Beggiatoa leptomitoformis]
Names used: MDH [Beggiatoa leptomitoformis]

Aquino-Silva, M.R.; Schwantes, M.L.; Schwantes, A.R. Isoform expression in the multiple soluble malate dehydrogenase of Hoplias malabaricus (Erythrinidae, Characiformes) (2003), Braz. J. Biol., 63, 7-15.
Organisms: Hoplias malabaricus
Protein: isoforms A1, A2 and B
Substrates and products: oxaloacetate + NADH -> L-malate + NAD+
Cofactors: NAD+; NADH
KM: 0.024 mM for oxaloacetate (20°C, isoenzyme B)
Source tissue: liver; skeletal muscle
pH optimum: 7.5 (isoenzyme A1 and B); 8 (isoenzyme A2)
Thermal stability: 50 °C (half-life of isoform A1 is 34 min, half-life of isoform A2 is 16 min, half-life of isoform B is 4 min)

Maloney, A.P.; Callan, S.M.; Murray, P.G.; Tuohy, M.G. Mitochondrial malate dehydrogenase from the thermophilic, filamentous fungus Talaromyces emersonii (2004), Eur. J. Biochem., 271, 3115-3126.
Organisms: Rasamsonia emersonii
Protein: mdh1 (Q8TG27), mdh1 (Q8X1C8) (mdh1 (Q8TG27): mitochondrial malate dehydrogenase cDNA sequence; mdh1 (Q8X1C8): m-MDH chromosomal DNA sequence)
Substrates and products: (S)-malate + NAD+ <=> oxaloacetate + NADH + H+; oxaloacetate + NADH -> L-malate + NAD+; oxaloacetate + NADH + H+ <=> (S)-malate + NAD+
Cofactors: NADH
KM: 0.02 mM for oxaloacetate (pH 7.4, 30°C, native enzyme); 0.02 mM for oxaloacetate (native enzyme, at pH 7.4 and 30°C); 0.022 mM for oxaloacetate (pH 7.4, 30°C, recombinant enzyme); 0.022 mM for oxaloacetate (recombinant enzyme, at pH 7.4 and 30°C); 0.025 mM for NADH (pH 7.4, 30°C, native enzyme); 0.025 mM for NADH (native enzyme, at pH 7.4 and 30°C); 0.029 mM for NADH (pH 7.4, 30°C, recombinant enzyme); 0.029 mM for NADH (recombinant enzyme, at pH 7.4 and 30°C); 0.12 mM for NAD+ (pH 7.4, 30°C, native enzyme); 0.12 mM for NAD+ (native enzyme, at pH 7.4 and 30°C); 0.13 mM for NAD+ (pH 7.4, 30°C, recombinant enzyme); 0.13 mM for NAD+ (recombinant enzyme, at pH 7.4 and 30°C); 1 mM for L-malate (pH 7.4, 30°C, recombinant enzyme); 1.25 mM for L-malate (pH 7.4, 30°C, native enzyme)
kcat: 2770 s-1 for NAD+ (pH 7.4, 30°C, native enzyme); 2900 s-1 for L-malate (pH 7.4, 30°C, native enzyme); 3100 s-1 for NAD+ (pH 7.4, 30°C, recombinant enzyme); 3500 s-1 for L-malate (pH 7.4, 30°C, recombinant enzyme); 81000 s-1 for oxaloacetate (pH 7.4, 30°C, recombinant enzyme); 90000 s-1 for NADH (pH 7.4, 30°C, recombinant enzyme); 91000 s-1 for oxaloacetate (pH 7.4, 30°C, native enzyme); 110000 s-1 for NADH (pH 7.4, 30°C, native enzyme)
Specific activity: 1610 µmol/min/mg
Localisation: mitochondrion
Subunits: dimer (2 * 35000, SDS-PAGE)
Molecular weight: 35000 Da (2 * 35000, SDS-PAGE); 70000 Da (gel filtration)
pH optimum: 7.5 (reduction of oxaloacetate, native enzyme and recombinant enzyme); 10 (oxidation of malate, native enzyme and recombinant enzyme)
Temperature optimum: 40-56 °C (reduction of oxaloacetate, recombinant enzyme); 52 °C (reduction of oxaloacetate, native enzyme)
Thermal stability: 50 °C (complete inactivation of native enzyme after 1 h, complete inactivation of recombinant enzyme after 15 min, half-life is 30 min in absence of bovine serum albumin, less than 10% loss of activity after 30 min in presence of 0.2 mg/ml bovine serum albumin); 60 °C (10 min, complete inactivation)
Cloning: expression in Escherichia coli as a His-tagged protein
Names used: m-MDH

Tripathi, A.K.; Desai, P.V.; Pradhan, A.; Khan, S.I.; Avery, M.A.; Walker, L.A.; Tekwani, B.L. An a-proteobacterial type malate dehydrogenase may complement LDH function in Plasmodium falciparum: Cloning and biochemical characterization of the enzyme (2004), Eur. J. Biochem., 271, 3488-3502.
Organisms: Plasmodium falciparum
Protein: Q6VVP7
Substrates and products: (S)-malate + acetylpyridine adenine dinucleotide -> oxaloacetate + reduced acetylpyridine adenine dinucleotide; (S)-malate + NAD+ <=> oxaloacetate + NADH + H+; alpha-ketomalonate + NADH -> ?; malate + NAD+ -> oxaloacetate + NADH + H+
Cofactors: cannot use NADP+ and NADPH as cofactor; NAD+; NADH
Inhibitors (-): gossypol (IC50: 0.0115 mM)
IC50: 0.0115 mM for gossypol (IC50: 0.0115 mM)
KM: 0.022 mM for acetylpyridine adenine dinucleotide (pH 7.5); 0.03 mM for oxaloacetate (pH 7.5); 0.036 mM for NADH (pH 7.5); 0.152 mM for NAD+ (pH 10.2); 0.37 mM for reduced acetylpyridine adenine dinucleotide (pH 10.2); 1.35 mM for malate (pH 10.2); 5.44 mM for alpha-ketomalonate (pH 7.5)
kcat: 150 s-1 for NAD+ (pH 10.2); 175 s-1 for reduced acetylpyridine adenine dinucleotide (pH 10.2); 250 s-1 for malate (pH 10.2); 674 s-1 for alpha-ketomalonate (pH 7.5); 950 s-1 for NADH (pH 7.5); 960 s-1 for oxaloacetate (pH 7.5); 1010 s-1 for acetylpyridine adenine dinucleotide (pH 7.5)
Source tissue: schizont (high protein level); trophozoite (highest level of transcript, high protein level)
Cloning: overexpression in Escherichia coli

Saito, R.; Nakayama, A. Differences in malate dehydrogenases from the obligately piezophilic deep-sea bacterium Moritella sp. strain 2D2 and the psychrophilic bacterium Moritella sp. strain 5710 (2004), FEMS Microbiol. Lett., 233, 165-172.
Organisms: Moritella sp., Moritella sp. 2D2, Moritella sp. 5710
Protein: mdh (Q7X3X5) [Moritella sp., Moritella sp. 2D2]
Substrates and products: (S)-malate + NAD+ <=> oxaloacetate + NADH + H+ [Moritella sp., Moritella sp. 5710]; oxaloacetate + NADH + H+ <=> (S)-malate + NAD+ [Moritella sp., Moritella sp. 2D2]
Cofactors: NAD+ [Moritella sp.]; NADH [Moritella sp.]
KM: 0.0135 mM for NADH (pH 7.0, 30°C, recombinant enzyme) [Moritella sp.]; 0.0135 mM for NADH (enzyme from strain 5710, at pH 7.5 and 30°C) [Moritella sp.]; 0.0172 mM for NADH (pH 7.0, 30°C) [Moritella sp.]; 0.0172 mM for NADH (enzyme from strain 2D2, at pH 7.5 and 30°C) [Moritella sp.]
kcat: 0.00386 s-1 for oxaloacetate (pH 7.0, 30°C, recombinant enzyme) [Moritella sp.]; 0.00483 s-1 for oxaloacetate (pH 7.0, 30°C) [Moritella sp.]
Variants: H229Q (mutant enzyme is less resistant to heat denaturation than the wild-type enzyme) [Moritella sp.]; Q229H (mutant enzyme is more resistant to heat denaturation than the wild-type enzyme) [Moritella sp.]
pH optimum: 7.5-8 (reduction of oxaloacetate) [Moritella sp.]; 7.5-8 (reduction of oxaloacetate, recombinant enzyme) [Moritella sp.]; 9.5-10 (dehydrogenation of malate) [Moritella sp.]; 9.5-10 (dehydrogenation of malate, recombinant enzyme) [Moritella sp.]
Temperature optimum: 35 °C (recombinant enzyme) [Moritella sp.]; 40 °C (recombinant enzyme) [Moritella sp.]
Thermal stability: 42 °C (midpoint of denaturation for the recombinant enzyme) [Moritella sp.]; 45 °C (midpoint of denaturation for the recombinant enzyme) [Moritella sp.]
Cloning: expression in Escherichia coli [Moritella sp.]

Genda, T.; Nakamatsu, T.; Ozaki, H. Purification and characterization of malate dehydrogenase from Corynebacterium glutamicum (2003), J. Biosci. Bioeng., 95, 562-566.
Organisms: Corynebacterium glutamicum
Protein: mdh (Q8NN33) (ATCC 14067)
Substrates and products: (S)-malate + NAD+ <=> oxaloacetate + NADH + H+; (S)-malate + NADP+ <=> oxaloacetate + NADPH + H+
Cofactors: NAD+; NADH (almost equally active both for NADH and NADPH on the bases of the turnover number values at pH 6.5, which is optimal for both coenzymes); NADP+; NADPH (almost equally active both for NADH and NADPH on the bases of the turnover number values at pH 6.5, which is optimal for both coenzymes)
Activators (+): citrate (oxidation of malate to oxaloacetate); isocitrate (oxidation of malate to oxaloacetate)
Inhibitors (-): (NH4)2SO4 (reduction of oxaloacetate to malate and oxidation of malate to oxaloacetate); 2-oxoglutarate (reduction of oxaloacetate to malate and oxidation of malate to oxaloacetate); citrate (reduction of oxaloacetate to malate); isocitrate (reduction of oxaloacetate to malate); succinate (slight inhibition of reduction of oxaloacetate)
KM: 0.025 mM for oxaloacetate (pH 6.5, 20-23°C); 0.041 mM for NADH (pH 8.0, 20-23°C); 0.057 mM for oxaloacetate (pH 8.0, 20-23°C); 0.07 mM for NADH (pH 6.5, 20-23°C); 0.1 mM for NADH (pH 9.5, 20-23°C); 0.2 mM for oxaloacetate (pH 9.5, 20-23°C); 0.25 mM for NADPH (pH 6.5, 20-23°C); 0.4 mM for NAD+ (pH 10.5, 20-23°C); 0.55 mM for oxaloacetate (pH 6.5, 20.23°C); 0.8 mM for L-malate (pH 10.5, 20-23°C)
Specific activity: 517 µmol/min/mg
Subunits: tetramer (4 * 33000, SDS-PAGE)
Molecular weight: 33000 Da (4 * 33000, SDS-PAGE); 130000 Da (gel filtration)
pH optimum: 6.5 (reduction of oxaloacetate to L-malate with NADH as coenzyme, at oxaloacetate concentration of 0.05 mM. Reduction of oxalacetate to L-malate with NADPH as coenzyme); 8 (reduction of oxaloacetate to L-malate with NADH as coenzyme, at oxaloacetate concentration of 0.1 mM); 9 (around, activity is to low to depict a pH curve); 9.5 (reduction of oxaloacetate to L-malate with NADH as coenzyme, at oxaloacetate concentration of 1.0 mM); 10.5 (oxidation of L-malate to oxalacetete with NAD+ as coenzyme)

Irimia, A.; Vellieux, F.M.; Madern, D.; Zaccai, G.; Karshikoff, A.; Tibbelin, G.; Ladenstein, R.; Lien, T.; Birkeland, N.K. The 2.9 A resolution crystal structure of malate dehydrogenase from Archaeoglobus fulgidus: mechanisms of oligomerisation and thermal stabilisation (2004), J. Mol. Biol., 335, 343-356.
Organisms: Archaeoglobus fulgidus
Cofactors: NAD+
Subunits: dimer (crystal structure shows a compact homodimer with one coenzyme bound per subunit. The crystal structure reveals that the association of the dimers to form tetramers is prevented by several deletions, taking place at the level of two loops that are known to be essential for the tetramerization process within the LDH and malDH enzymes)
Crystal structure: sitting drop method, crystal structure in complex with NAD+ solved at 2.9 A resolution. Crystal structure shows a compact homodimer with one coenzyme bound per subunit

Bjork, A.; Dalhus, B.; Mantzilas, D.; Sirevag, R.; Eijsink, V.G. Large improvement in the thermal stability of a tetrameric malate dehydrogenase by single point mutations at the dimer-dimer interface (2004), J. Mol. Biol., 341, 1215-1226.
Organisms: Chloroflexus aurantiacus
Protein: mdh (P80040)
Substrates and products: oxaloacetate + NADH -> L-malate + NAD+
Cofactors: NAD+; NADH
Variants: E165K (increase in temperature-optimum to 65°C, compared to 60°C for the wild-type enzyme. Maximal specific activity at temperature optimum is increased by about 30% compared to wild-type enzyme. Melting temperature at pH 4.4 is by 4.6°C, melting temperature at pH 6.0 is increased by 12.0°C and melting temperature at pH 7.5 is increased by 23.9°C compared to wild-type enzyme, mutation stabilizes to such an extent that disruption of the inter-dimer electrostatic network around residue 165 no longer limits kinetic thermal stability); E165Q (increase in temperature-optimum to 65°C, compared to 60°C for the wild-type enzyme. Maximal specific activity at temperature optimum is increased by about 30% compared to wild-type enzyme. Melting temperature at pH 4.4 is by 5.4°C, melting temperature at pH 6.0 is increased by 11.2°C and melting temperature at pH 7.5 is increased by 23.6°C compared to wild-type enzyme, mutation stabilizes to such an extent that disruption of the inter-dimer electrostatic network around residue 165 no longer limits kinetic thermal stability)
Subunits: tetramer (4 * 32000, SDS-PAGE)
Molecular weight: 32000 Da (4 * 32000, SDS-PAGE)
Temperature optimum: 60 °C (wild-type enzyme); 65 °C (mutant enzyme E165Q and E165K)
Temperature range: 55-65 °C (55°C: about 70% of maximal activity, 65°C: about 10% of maximal activity, wild-type enzyme); 55-70 °C (55°C: about 45% of maximal activity, 70°C: about 75% of maximal activity, mutant enzyme E165Q and E165K)
Thermal stability: 68 °C (melting temperature of wild-type enzyme at pH 7.5 is 67.8°C); 75 °C (half-life at pH 7.5: 0.6 min for wild-type enzyme, 228 min for mutant enzyme E165Q, 338 min for mutant enzyme E165K); 79 °C (melting temperature of wild-type enzyme at pH 6.0 is 79.4°C); 80 °C (melting temperature of wild-type enzyme at pH 4.4 is 80.4°C); 85 °C (half-life at pH 7.5: 35 min for mutant enzyme E165Q, 46 min for mutant enzyme E165K); 85 °C (melting temperature of mutant enzyme E165K at pH 4.4); 86 °C (melting temperature of mutant enzyme E165Q at pH 4.4 is 85.8°C); 91 °C (melting temperature of mutant enzyme E165Q at pH 6.0 is 90.6°C, melting temperature of mutant enzyme E165Q at pH 7.5 or mutant enzyme E165K at pH 6.0 is 91.4°C); 92 °C (melting temperature of mutant enzyme E165K at pH 7.5 is 91.7°C)
Crystal structure: hanging drop vapour-diffusion method
Names used: CaMDH

Lin, J.J.; Yang, T.H.; Wahlstrand, B.D.; Fields, P.A.; Somero, G.N. Phylogenetic relationships and biochemical properties of the duplicated cytosolic and mitochondrial isoforms of malate dehydrogenase from a teleost fish,Sphyraena idiastes (2002), J. Mol. Evol., 54, 107-117.
Organisms: Sphyraena idiastes, Sus scrofa
Protein: mMDH (Q90YZ7), cMDH-L (Q90YZ8), cMDH-S (Q90YZ9) (mMDH (Q90YZ7): isoenzyme mMDH; Pelican barracuda; cMDH-L (Q90YZ8): isoenzyme cMDH-L; Pelican barracuda; cMDH-S (Q90YZ9): isoenzyme cMDH-S; Pelican barracuda) [Sphyraena idiastes]
Natural substrates and products: (S)-malate + NAD+ -> oxaloacetate + NADH + H+ (mitochondrial enzyme form mMDH functions in citric acid cycle and in the malate-aspartate shuttle) [Sphyraena idiastes]; oxaloacetate + NADH -> L-malate + NAD+ [Sphyraena idiastes]
Substrates and products: oxaloacetate + NADH -> L-malate + NAD+ [Sus scrofa]; oxaloacetate + NADH + H+ <=> (S)-malate + NAD+ [Sphyraena idiastes]
Cofactors: NAD+ [Sphyraena idiastes]; NADH [Sus scrofa, Sphyraena idiastes]
KM: 0.0083 mM for oxaloacetate (pH 7.5, 20°C, cytosolic isoenzyme cMDH) [Sus scrofa]; 0.0113 mM for oxaloacetate (pH 7.5, 20°C, recombinant cytosolic isoenzyme cMDH-L) [Sphyraena idiastes]; 0.0113 mM for oxaloacetate (isoform cMDH-S, at pH 7.5 and 20°C) [Sphyraena idiastes]; 0.0134 mM for NADH (pH 7.5, 20°C, recombinant cytosolic isoenzyme cMDH-L) [Sphyraena idiastes]; 0.0134 mM for NADH (isoform r-cMDH-L, at pH 7.5 and 20°C) [Sphyraena idiastes]; 0.0135 mM for oxaloacetate (pH 7.5, 20°C, mitochondrial isoenzyme mMDH) [Sphyraena idiastes]; 0.0135 mM for oxaloacetate (isoform r-cMDH-L, at pH 7.5 and 20°C) [Sphyraena idiastes]; 0.0145 mM for NADH (pH 7.5, 20°C, mitochondrial isoenzyme mMDH) [Sus scrofa]; 0.0205 mM for NADH (pH 7.5, 20°C, cytosolic isoenzyme cMDH) [Sus scrofa]; 0.0207 mM for NADH (pH 7.5, 20°C, recombinant cytosolic isoenzyme cMDH-S) [Sphyraena idiastes]; 0.0207 mM for NADH (isoform r-cMDH-S, at pH 7.5 and 20°C) [Sphyraena idiastes]; 0.0214 mM for NADH (pH 7.5, 20°C, cytosolic isoenzyme cMDH-S) [Sphyraena idiastes]; 0.0214 mM for NADH (isoform cMDH-S, at pH 7.5 and 20°C) [Sphyraena idiastes]; 0.0244 mM for NADH (pH 7.5, 20°C, mitochondrial isoenzyme mMDH) [Sphyraena idiastes]; 0.0244 mM for NADH (isoform r-mMDH, at pH 7.5 and 20°C) [Sphyraena idiastes]; 0.0302 mM for oxaloacetate (pH 7.5, 20°C, cytosolic isoenzyme cMDH-S) [Sphyraena idiastes]; 0.0302 mM for oxaloacetate (isoform r-mMDH, at pH 7.5 and 20°C) [Sphyraena idiastes]; 0.0348 mM for oxaloacetate (pH 7.5, 20°C, mitochondrial isoenzyme mMDH) [Sus scrofa]; 0.039 mM for oxaloacetate (pH 7.5, 20°C, recombinant cytosolic isoenzyme cMDH-S) [Sphyraena idiastes]; 0.039 mM for oxaloacetate (isoform r-cMDH-S, at pH 7.5 and 20°C) [Sphyraena idiastes]
Localisation: cytosol [Sphyraena idiastes]; mitochondrion [Sphyraena idiastes]
Source tissue: skeletal muscle (white) [Sphyraena idiastes]; white muscle [Sphyraena idiastes]
Thermal stability: 42 °C (about 20% loss of activity of cytosolic enzyme form cMDH after 50 h, about 70% loss of activity of mitochondrial enzyme form mMDH after 10 min) [Sus scrofa]; 42 °C (half-life of mMDH is about 5 min) [Sphyraena idiastes]; 42 °C (recombinant cytosolic isoenzyme c-MDH-S has a half-life of more than 500 min) [Sphyraena idiastes]; 42 °C (recombinant cytosolic isoenzyme form cMDH-L has a half-life of 3 min) [Sphyraena idiastes]
Cloning: expression in Escherichia coli [Sphyraena idiastes]
Names used: cMDH (cytosolic isoenzyme) [Sus scrofa]; cMDH -S [Sphyraena idiastes]; cMDH-L [Sphyraena idiastes]; mMDH (mitochondrial isoenzyme) [Sus scrofa, Sphyraena idiastes]

Aguero, F.; Noe, G.; Hellman, U.; Repetto, Y.; Zaha, A.; Cazzulo, J.J. Purification, cloning, and expression of the mitochondrial malate dehydrogenase (mMDH) from protoscolices of Echinococcus granulosus (2004), Mol. Biochem. Parasitol., 137, 207-214.
Organisms: Echinococcus granulosus
Protein: mdhm (Q704F5)
Cofactors: NAD+; NADH
Inhibitors (-): unaffected by excess of L-malate; oxaloacetate (above 0.025 mM)
KM: 0.004 mM for oxaloacetate (pH 8.0, native enzyme); 0.007 mM for NADH (pH 8.0, native enzyme); 0.0127 mM for NADH (pH 8.0, recombinant enzyme with a poly-His tai); 0.013 mM for oxaloacetate (pH 8.0, recombinant protein fusions with glutathione S-transferase); 0.018 mM for oxaloacetate (pH 8.0, recombinant enzyme with a poly-His tail); 0.019 mM for NADH (pH 8.0, recombinant protein fusions with glutathione S-transferase); 0.027 mM for NAD+ (pH 7.6, native enzyme); 0.033 mM for L-malate (pH 7.6, native enzyme); 0.033 mM for NAD+ (pH 7.6, recombinant enzyme with a poly-His tail); 0.036 mM for NAD+ (pH 7.6, recombinant protein fusions with glutathione S-transferase); 0.047 mM for L-malate (pH 7.6, recombinant enzyme with a poly-His tail); 0.054 mM for L-malate (pH 7.6, native enzyme, recombinant protein fusions with glutathione S-transferase)
Specific activity: 238.1 µmol/min/mg
Localisation: mitochondrion
Source tissue: protoscolex
Cloning: expression in Escherichia coli as protein fusion with glutathione S-transferase or a poly-His tail

Harris, D.G.; Marx, D.P.; Anderson, J.M.; McCune, R.W.; Zimmerman, S.S. Kinetic and molecular modeling of nucleoside and nucleotide inhibition of malate dehydrogenase (2002), Nucleosides Nucleotides Nucleic Acids, 21, 813-823.
Organisms: Sus scrofa
Substrates and products: oxaloacetate + NADH <=> L-malate + NAD+
Cofactors: NAD+; NADH
Inhibitors (-): ADP (competitive); AMP (competitive); ATP (competitive); cAMP (competitive)
Ki: 0.56 mM for cAMP (pH 7.4); 0.95 mM for AMP (pH 7.4); 1.34 mM for ADP (pH 7.4); 1.36 mM for ATP (pH 7.4)
Localisation: mitochondrion
Source tissue: heart

Tripodi, K.E.J.; Gomez Casati, M.E.; Uttaro, A.D.; Podesta, F.E. Expression and characterization of recombinant cytosolic NAD+-dependent malate dehydrogenase from Mesembryanthemum crystallinum (2003), Physiol. Plant., 117, 222-228.
Organisms: Mesembryanthemum crystallinum
Protein: MDH (O24047)
Natural substrates and products: the enzyme plays a central role in Crassulacean acid metabolism
Substrates and products: 2-oxoglutarate + NADH + H+ -> 2-hydroxyglutarate + NAD+ (about 10% of the activity with oxaloacetate at pH 6.8 and at pH 8.2); 3-bromopyruvate + NADH -> 3-bromo-2-hydroxypropanoate + NAD+ (about 10% of the activity with oxaloacetate at pH 6.8); alpha-ketoisovalerate + NADH -> 2-hydroxyisovalerate + NAD+ (about 10% of the activity with oxaloacetate at pH 8.2); less than 10% of the activity with oxaloacetate with the substrates: alpha-ketobutyrate, alpha-ketoisocaproate, alpha-ketovalerate and alpha-ketomethylvalerate; oxaloacetate + NADH <=> L-malate + NAD+ (the ratio of oxaloacetate reduction to malate oxidation is 28.4); phenylpyruvate + NADH -> 2-hydroxy-3-phenylpropanoate + NAD+ (about 30% of the activity with oxaloacetate at pH 8.2); pyruvate + NADH -> 2-hydroxypropanoate + NAD+ (about 25% of the activity with oxaloacetate at pH 8.2)
Cofactors: NAD+; NADH
Inhibitors (-): oxaloacetate
Ki: 0.225 mM for oxaloacetate (pH 6.8, 30°C); 0.775 mM for oxaloacetate (pH 8.2, 30°C)
KM: 0.0088 mM for oxaloacetate (pH 6.8, 30°C); 0.0136 mM for NADH (pH 8.2, 30°C); 0.0341 mM for L-malate (pH 8.2, 30°C); 0.0366 mM for NADH (pH 6.8, 30°C); 0.0449 mM for oxaloacetate (pH 8.2, 30°C); 0.319 mM for NAD+ (pH 8.2, 30°C)
Localisation: cytosol
Source tissue: leaf
Subunits: x * 39500, SDS-PAGE
Molecular weight: 39500 Da (x * 39500, SDS-PAGE)
pH optimum: 7.5-9.5 (reduction of oxaloacetate)
Temperature optimum: 50 °C (reduction of oxaloacetate)
Temperature range: 30-58 °C (30°C: about 50% of maximal activity, 58°C: about 55% of maximal activity)
Thermal stability: 50 °C (5 min, stable up to); 60 °C (5 min, about 80% loss of activity)
Cloning: expression in Escherichia coli

Iannetta, P.P.; Escobar, N.M.; Ross, H.A.; Souleyre, E.J.; Hancock, R.D.; Witte, C.P.; Davies, H.V. Identification, cloning and expression analysis of strawberry (Fragaria x ananassa) mitochondrial citrate synthase and mitochondrial malate dehydrogenase (2004), Physiol. Plant., 121, 15-26.
Organisms: Fragaria x ananassa
Protein: Duch. cv. Elsanta
Localisation: mitochondrion
Source tissue: fruit (activity increases substantially during ripening)
Cloning: two mMDHG cDNAs are cloned: FamMDH-I and Fa-mMDH-II
Names used: mMDH

Tripodi, K.E.J.; Podesta, F.E. Purification and characterization of an NAD-dependent malate dehydrogenase from leaves of the crassulacean acid metabolism plant Aptenia cordifolia (2003), Plant Physiol. Biochem., 41, 97-105.
Organisms: Mesembryanthemum cordifolium
Substrates and products: oxaloacetate + NADH -> L-malate + NAD+
Cofactors: NAD+; NADH
Inhibitors (-): oxaloacetate (substrate inhibition, pH-dependent)
Ki: 0.23 mM for oxaloacetate (pH 6.9); 0.6 mM for oxaloacetate (pH 7.5)
KM: 0.0104 mM for NADH (pH 6.9, 30°C); 0.017 mM for NADH (pH 7.5, 30°C); 0.0391 mM for oxaloacetate (pH 6.9, 30°C); 0.111 mM for oxaloacetate (pH 7.5, 30°C); 0.1338 mM for NAD+ (pH 7.5, 30°C); 0.1397 mM for NAD+ (pH 6.9, 30°C); 2.068 mM for L-malate (pH 6.9, 30°C); 2.28 mM for L-malate (pH 7.5, 30°C)
Specific activity: 1740 µmol/min/mg
Source tissue: leaf
Subunits: dimer (2 * 39400, SDS-PAGE)
Molecular weight: 39400 Da (2 * 39400, SDS-PAGE); 83000 Da (gel filtration)
pH optimum: 7 (reduction of oxaloacetate); 7.2-8.4 (oxidation of malate)
pH range: 6-8 (pH 6.0: about 45% of maximal activity, pH 8.0: about 50% of maximal activity, reduction of oxaloacetate); 6.8-9 (pH 6.8: about 40% of maximal activity, pH 9.0: about 65% of maximal activity, oxidation of malate)
Temperature optimum: 60 °C (reduction of oxaloacetate)
Temperature range: 35-75 °C (35°C: about 40% of maximal activity, 75°C: about 90% of maximal activity, reduction of oxaloacetate)
pI: 6 (denaturing isoelectric focusing)
Stability: the enzyme is sensitive to proteolytic attack
Storage: -80°C, stable for 4 months